Ortholog: 2-(all-trans-polyprenyl)phenol 6-hydroxylase (prephenate) UbiU
KEGG ortholog K24844
Symbol: ubiU
EC: 1.97.1.15

Reactions catalysed
- 2-Polyprenylphenol + Prephenate + Acceptor <=> 2-Polyprenyl-6-hydroxyphenol + Phenylpyruvate + CO2 + Reduced acceptor (R13439)
- 2-Polyprenyl-6-methoxyphenol + Prephenate + Acceptor <=> 2-Methoxy-6-all-trans-polyprenyl-1,4-benzoquinol + Phenylpyruvate + CO2 + Reduced acceptor (R13440)
- 5-Methoxy-2-methyl-3-(all-trans-polyprenyl)benzene-1,4-diol + Prephenate + Acceptor <=> 3-Demethylubiquinol + Phenylpyruvate + CO2 + Reduced acceptor (R13441)

Pathways
- Ubiquinone and other terpenoid-quinone biosynthesis (map00130)
- Metabolic pathways (map01100)
- Biosynthesis of secondary metabolites (map01110)
- Biosynthesis of cofactors (map01240)

Modules
- Ubiquinone biosynthesis, O2-independent, prokaryotes, chorismate (+ polyprenyl-PP) => ubiquinol (M00989)

Functional classification
- KEGG Orthology (KO) > Brite Hierarchies > Protein families: metabolism > Peptidases and inhibitors
- Enzymes > 1. Oxidoreductases > 1.97  Other oxidoreductases > 1.97.1  Sole sub-subclass for oxidoreductases that do not belong in the other subclasses > 1.97.1.15  2-(all-trans-polyprenyl)phenol 6-hydroxylase (prephenate)
- Peptidases and inhibitors > Peptidases of unknown catalytic type > Family U32

Genes in model organisms
- Escherichia coli K-12 MG1655: ubiU
- Pseudomonas aeruginosa PAO1: PA3913

Cross-references
- COG: COG0826

References
- Pelosi L et al. Ubiquinone Biosynthesis over the Entire O2 Range: Characterization of a Conserved O2-Independent Pathway. mBio 10:e01319-19 (2019) doi:10.1128/mBio.01319-19
- Vo CD et al. The O2-independent pathway of ubiquinone biosynthesis is essential for denitrification in Pseudomonas aeruginosa. J Biol Chem 295:9021-9032 (2020) doi:10.1074/jbc.RA120.013748
